MAL: innate immunity interactions
Curated in InnateDB. Organism: Homo sapiens.

- MAL physically associates with USP7 (physical association). coimmunoprecipitation, epithelial cell, embryonic kidney cell line, PMID 21988832